Gene cluster studied by experiment.
Organism: Xanthomonas citri pv. citri str. 306
Genome: NC_003919.1, 4984490-5029051
Loci: XAC_RS21315-XAC_RS21485 (XAC4225-XAC4258)
Evidence: qRT-PCR, enzyme activity assay
PMID: 25595763

Genes in order:

XAC_RS21315 (xylA), 1-1338 (+): xylose isomerase
XAC_RS21320, 1552-2568 (-): transcription factor, LacI,DBD-SUPERFAMILY + 0036955
XAC_RS26510, 2477-2683 (+): hypothetical protein
XAC_RS21325, 2802-4997 (+): CAZyme, GH67
XAC_RS21330, 4994-6958 (+): CAZyme, CE20 + CE20
XAC_RS21335 (manD), 6970-8229 (+): D-mannonate dehydratase ManD
XAC_RS21340, 8253-9923 (+): CAZyme, GH43_12 + CBM91
XAC_RS21345, 9926-12631 (+): CAZyme, GH3
XAC_RS21350, 12781-14253 (+): mannitol dehydrogenase family protein
XAC_RS21355, 14335-14724 (-): signal transduction protein, Glyoxalase
XAC_RS24580, 15062-15220 (+): DUF2256 domain-containing protein
XAC_RS21360, 15445-15966 (+): hypothetical protein
XAC_RS21370, 16518-17540 (+): Kelch repeat-containing protein
XAC_RS21375, 17674-18420 (-): signal transduction protein, TetR_N
XAC_RS21380, 18632-20068 (-): aldehyde dehydrogenase family protein
XAC_RS21385, 20171-21313 (-): MFS transporter
XAC_RS21390, 21392-22033 (-): hypothetical protein
XAC_RS21400, 23498-24178 (-): class II aldolase/adducin family protein
XAC_RS21405, 24165-25811 (-): xylulokinase
XAC_RS21410, 25811-26728 (-): TorF family putative porin
XAC_RS21415, 26811-27257 (-): DUF2147 domain-containing protein
XAC_RS25375, 27314-27652 (+): hypothetical protein
XAC_RS21430, 27945-28982 (-): SMP-30/gluconolactonase/LRE family protein
XAC_RS21435, 29190-30374 (-): CAZyme, GH10
XAC_RS21440, 30422-33091 (-): CAZyme, GH2
XAC_RS21445 (uxaC), 33278-34696 (-): glucuronate isomerase
XAC_RS21465, 36210-37202 (-): CAZyme, GH10
XAC_RS21470, 37207-38526 (-): transporter, TC 2.A.1.14.25
XAC_RS21475, 38976-41909 (+): TonB-dependent receptor
XAC_RS21480, 42008-43495 (+): transporter, TC 2.A.2.3.6
XAC_RS21485, 43528-44562 (+): CAZyme, GH43_1

Name of this entry: xyloglucan degradation locus of Xanthomonas citri pv. citri str. 306 (PUL0701).